# PI4P/PS Counter Transporter (P/P-CT)
Organism: Homo sapiens
Source: TCDB, family

Members (3):
CERT1, OSBPL5, OSBPL8